Pathway figure: Hypothesized pathway of the potential use-cases for computer vision supported visual diagnostics within the wider FGS diagnostic pathway
Paper: Visual diagnostics for female genital schistosomiasis and the opportunity for improvement using computer vision. Morgan E. Lemin, et al. Parasitology. 2025 Dec;152(14). PMC13124297, F2

Caption: A hypothesized pathway of the potential use-cases for computer vision supported visual diagnostics within the wider FGS diagnostic pathway. Abbreviations: FGS, female genital schistosomiasis; SRH, sexual reproductive health; CAA, circulating anodic antigen, PCR, polymerase chain reaction
